Urea degradation in Alcanivorax borkumensis (strain ATCC 700651 / DSM 11573 / NCIMB 13689 / SK2)

Class: Nitrogen metabolism

Sub-pathway: CO(2) and NH(3) from urea (urease route)
Step 1 of 1: Urease subunit gamma, gene ureA (ABO_2721), UniProt Q0VKX9, EC 3.5.1.5
  urea + 2 H2O + H(+) = hydrogencarbonate + 2 NH4(+) [RHEA:20557]
  Location: Cytoplasm
  Evidence for the pathway: by sequence model
Step 1 of 1: Urease subunit beta, gene ureB (ABO_2720), UniProt Q0VKY0, EC 3.5.1.5
  urea + 2 H2O + H(+) = hydrogencarbonate + 2 NH4(+) [RHEA:20557]
  Location: Cytoplasm
  Evidence for the pathway: by sequence model
Step 1 of 1: Urease subunit alpha, gene ureC (ABO_2719), UniProt Q0VKY1, EC 3.5.1.5
  urea + 2 H2O + H(+) = hydrogencarbonate + 2 NH4(+) [RHEA:20557]
  Cofactors: Ni cation
  Location: Cytoplasm
  Evidence for the pathway: by sequence model
